Compound: 3-Methoxy-16-octylestra-1,3,5(10)-triene-16beta,17beta-diol
KEGG compound C14994

Properties
- Formula: C27H42O3
- Exact mass: 414.3134
- Mol weight: 414.6206

Cross-references
- PubChem: 17395991
- ChEBI: 79517
- NIKKAJI: J2.791.492F
